A compound

Properties:
  Formula: C10H15N6O6P
  Exact mass: 346.0791
  Mol weight: 346.24

Reactions:
  Adenylyl sulfate + Ammonia <=> this compound + Sulfate (R01619, EC 2.7.7.51)

This compound is Adenosine 5'-phosphoramidate.
KEGG compound C03851

Cross-references:
  PubChem: 6588
  ChEBI: 16771
  PDB-CCD: ND7[PDBj]
  NIKKAJI: J364.507J
